plppr1, lipid phosphate phosphatase-related protein type 1 (Danio rerio)

Lipid-related gene in the LIPID MAPS Proteome Database (LMP011797). Gene ID 415222. UniProt Q6IQH6.

Synonyms: sb:cb978; zgc:86759
GO function: catalytic activity (IEA)
GO process: nervous system development (IEA)
GO component: integral component of membrane (IEA)
Domains: Lipid phosphate phosphatase-related protein type 1; Phosphatidic acid phosphatase type 2/haloperoxidase